Antagonism, Histamine Receptor (H2) leads to Decrease, histaminergic neuron excitation
Key event relationship 1061, AOP-Wiki
Upstream event: Antagonism, Histamine Receptor (H2)
Downstream event: Decrease, histaminergic neuron excitation

Part of:
- Histamine (H2) receptor antagonism leading to reduced survival (AOP 99)